Gautam2020-Metabolic network of Thermotoga sp. Strain RQ7 (BioModels BIOMD0000001092): Isoquinoline alkaloid biosynthesis
Organism: Thermotoga sp. RQ7
1 reaction and 4 genes.
The model assigns no subsystems; reactions are grouped by the KEGG pathway of their KEGG reaction, so a group may be only a fragment of its pathway.

- 2_Oxoglutarate + L-Tyrosine ⇌ 3-(4-Hydroxyphenyl)pyruvate + L-Glutamate in the cytosol. Tyrosine transaminase (EC 2.6.1.57, 2.6.1.5, 2.6.1.9, 2.6.1.1), encoded by TRQ7_RS08970 or TRQ7_RS05770 or TRQ7_RS07945 or TRQ7_RS08530. Rhea 15094, 15096; KEGG R00734; MetaNetX MNXR105000.